SBML model, repository sybila/biodivine-boolean-models: Budding Yeast Cell Cycle 2009

Publication: PMID 19185585

Abstract The budding yeast Saccharomyces cerevisiae is a model organism that is commonly used to investigate control of the eukaryotic cell cycle. Moreover, because of the extensive experimental data on wild type and mutant phenotypes, it is also particularly suitable for mathematical modelling and analysis. Here, I present a new Boolean model of the budding yeast cell cycle. This model is consistent with a wide range of wild type and mutant phenotypes and shows remarkable robustness against perturbations, both to reaction times and the states of component genes/proteins. Because of its simple logical nature, the model is suitable for sub-network analysis, which can be used to identify a four node core regulatory circuit underlying cell cycle regulation. Sub-network analysis can also be used to identify key sub-dynamics that are essential for viable cell cycle control, as well as identifying the sub-dynamics that are most variable between different mutants.

Compartments: cytosol

Species
- M: symbol S_1; initial 0; levels 0-1. Entry into mitosis-- a cell cycle event (from Budding Yeast Cell Cycle 2009)
- SMBF: symbol S_2; initial 0; levels 0-1. Budding Yeast Cell Cycle 2009 includes: two transcription factor complexes (Swi6-Swi4) and MBF (Swi6-Mbp1) (Swi6) UniProt AccessionID: P09959 MBF (Mbp1)
- Cln2: symbol S_3; initial 0; levels 0-1. Cln2p [Saccharomyces cerevisiae S288c]
- Cdh1: symbol S_4; initial 0; levels 0-1. PC/C activator protein CDH1 (Saccharomyces cerevisiae) UniProt ID: P53197
- B: symbol S_5; initial 0; levels 0-1. Bud Growth-- a cell cycle event (from the Budding Yeast Cell Cycle 2009)
- MEN: symbol S_6; initial 0; levels 0-1. This node represents the MEN (miototic exit network) [1]. A mitotic pathway [2]
- Swi5: symbol S_7; initial 0; levels 0-1. Transcriptional factor SWI5 (Saccharomyces cerevisiae) UniProt ID: P08153
- Cdc20: symbol S_8; initial 0; levels 0-1. APC/C activator protein CDC20 (Saccharomyces cerevisiae)
- Clb2: symbol S_9; initial 0; levels 0-1. Clb2p [Saccharomyces cerevisiae S288c]
- CD: symbol S_10; initial 0; levels 0-1. Cell Division-- a cell cycle event (from Budding Yeast Cell Cycle 2009)
- S: symbol S_11; initial 0; levels 0-1. DNA synthesis-- a cell cycle event (from the Budding Yeast Cell Cycle 2009)
- Cdc14: symbol S_12; initial 0; levels 0-1. Tyrosine-protein phosphatase CDC14 (Saccharomyces cerevisiae) UniProt ID: Q00684
- SFF: symbol S_13; initial 0; levels 0-1. Represents the yeast cell cycle transcription factor: Swi Five Factor [1]. Transcript factor complex including: Fkh2 and Ndd1 [2] Nuclear division defective protein 1 Uniprot AccessionID: Q08887 Fork head protein homolog 2 UniProt AccessionID: P4
- Yhp1: symbol S_14; initial 0; levels 0-1. Homeobox protein Yhp1p [
- FEAR: symbol S_15; initial 0; levels 0-1. This node represents the FEAR Network [1]. Cdc fourteen early anaphase release-- a mitotic pathway (from Budding Yeast Cell Cycle 2009) [2]
- Clb5: symbol S_16; initial 0; levels 0-1. S-phase entry cyclin-5 (Saccharomyces cerevisiae) UniProt ID: P30283
- CKI: symbol S_17; initial 0; levels 0-1. cyclin-dependent kinase inhibitors UniProt AccessionID: P21268
- Cln3: symbol S_18; initial 0; levels 0-1. G1/S-specific cyclin CLN3 (Saccharomyces cerevisiae)

Logical rules
- M: level 1 if S_1 = 1 and not (S_10 = 1) or S_11 = 1 and S_9 = 1 and not (S_10 = 1); otherwise 0
   inputs: M (activates), CD (inhibits), S (activates), Clb2 (activates)
   Clb2 positively regulates M [1, 2, 3, 4]. S positively regulates M [1]. M positively regulates itself [1]. CD negatively regulates M [1].
- SMBF: level 1 if S_18 = 1 and not (S_9 = 1) or S_2 = 1 and not (S_9 = 1) or S_3 = 1 and not (S_9 = 1); otherwise 0
   inputs: SMBF (activates), Clb2 (inhibits), Cln2 (activates), Cln3 (activates)
   Cln3 or Cln2 can activate S/MBF [1]. S_MBF positively regulates itself [1]. Clb2 negatively regulates S_MBF [1, 2].
- Cln2: level 1 if S_2 = 1; otherwise 0
   inputs: SMBF (activates)
   S_MBF positively regulates Cln2 [1]
- Cdh1: level 1 if S_12 = 1 or not (S_12 = 1 or S_16 = 1 or S_3 = 1 or S_9 = 1); otherwise 0
   inputs: Cdc14 (activates), Clb5 (inhibits), Cln2 (inhibits), Clb2 (inhibits)
   Cdc14 activates Cdh1 [1, 3]. Clb2 inhibits Cdh1 [1]. Clb5 inhibits Cdh1 [1, 2]. Cln2 inhibits Cdh1 [1, 2].
- B: level 1 if S_3 = 1 and not (S_10 = 1) or S_5 = 1 and not (S_10 = 1) or S_16 = 1 and not (S_10 = 1); otherwise 0
   inputs: B (activates), CD (inhibits), Clb5 (activates), Cln2 (activates)
   Cln2 positively regulates B [1]. Clb5 positively regulates B [1]. B positively regulates B [1]. CD negatively regulates B [1].
- MEN: level 1 if S_15 = 1 and S_9 = 1; otherwise 0
   inputs: Clb2 (activates), FEAR (activates)
   Clb2 positively regulates MEN [1, 2, 3, 4]. FEAR positively regulates MEN [1].
- Swi5: level 1 if S_12 = 1 and S_13 = 1 or S_13 = 1 and not (S_9 = 1); otherwise 0
   inputs: Cdc14 (activates), SFF (activates), Clb2 (inhibits)
   SFF activates Swi5 [1, 2, 3]. Cdc14 activates Swi5 [1, 5]. Clb2 ihhibits Swi5 [1, 4].
- Cdc20: level 1 if S_1 = 1 and S_13 = 1 and S_9 = 1; otherwise 0
   inputs: M (activates), SFF (activates), Clb2 (activates)
   M positively regulates Cdc20 [1]. Clb2 positively regulates Cdc20 [1, 4]. SFF activates Cdc20 [1, 2, 3].
- Clb2: level 1 if S_5 = 1 and (not (S_8 = 1) or not (S_4 = 1)) and not (S_17 = 1) or S_9 = 1 and (not (S_8 = 1) or not (S_4 = 1)) and S_13 = 1 and not (S_17 = 1); otherwise 0
   inputs: B (activates), CKI (inhibits), Cdc20 (inhibits), SFF (activates), Cdh1 (inhibits), Clb2 (activates)
   B positively regulates Clb2 [1]. SFF positively regulates Clb2 [1, 2, 3, 4]. Clb2 positively regulates itself [1]. Cdc20 inhibits Clb2 [1, 5, 6, 7].  Cdh1 inhibits Clb2 [1, 5, 6, 7]. CKI inhibits Clb2 [1, 8].
- CD: level 1 if S_1 = 1 and S_12 = 1 and S_15 = 1 and not (S_10 = 1); otherwise 0
   inputs: M (activates), CD (inhibits), Cdc14 (activates), FEAR (activates)
   M positively regulates CD [1, 2]. FEAR positively regulates CD [1, 2]. Cdc14 positively regulates CD [1, 2]. CD negatively regulates itself [1]
- S: level 1 if S_16 = 1 and not (S_10 = 1) or S_9 = 1 and not (S_10 = 1) or S_11 = 1 and not (S_10 = 1); otherwise 0
   inputs: CD (inhibits), Clb5 (activates), S (activates), Clb2 (activates)
   S positively regulates itself [1]. Clb2 positively regulates S [1, 2, 3]. Clb5 positively regulates S [1]. CD inhibits S [1].
- Cdc14: level 1 if S_15 = 1 and S_6 = 1; otherwise 0
   inputs: MEN (activates), FEAR (activates)
   Cdc14 is positively regulates by FEAR and MEN [1, 2, 3].
- SFF: level 1 if S_9 = 1 and S_13 = 1 or S_5 = 1 and (not (S_8 = 1) or not (S_4 = 1)) and not (S_17 = 1); otherwise 0
   inputs: B (activates), CKI (inhibits), Cdc20 (inhibits), SFF (activates), Clb2 (activates), Cdh1 (inhibits)
   B positively regulates SFF [1]. Clb2 positively regulates SFF [1, 2, 3]. SFF positively regulates itself [1]. Cdc20 inhibits SFF [1]. Cdh1 inhibits SFF [1]. CKI inhibits SFF [1].
- Yhp1: level 1 if S_2 = 1; otherwise 0
   inputs: SMBF (activates)
   Yhp1 is positively regulates by S_MBF [1, 2, 3, 4].
- FEAR: level 1 if S_8 = 1; otherwise 0
   inputs: Cdc20 (activates)
   Cdc20 positively regulates FEAR [1, 2].
- Clb5: level 1 if S_2 = 1 and (not (S_8 = 1) or not (S_17 = 1) and not (S_8 = 1)); otherwise 0
   inputs: SMBF (activates), CKI (inhibits), Cdc20 (inhibits)
   S_MBF positively regulates Clb5 [1]. Cdc20 negatively regulates Clb5 [1, 2]. CKI negatively regulates Clb5 [1, 3].
- CKI: level 1 if S_7 = 1 and not (S_9 = 1 or S_3 = 1 or S_16 = 1) or S_17 = 1 and not (S_9 = 1 or S_3 = 1 or S_16 = 1) or S_12 = 1 and S_7 = 1; otherwise 0
   inputs: Cdc14 (activates), CKI (activates), Clb5 (inhibits), Swi5 (activates), Clb2 (inhibits), Cln2 (inhibits)
   CKI positively regulates itself [1]. Cdc14 positively regulates CKI [1, 2]. Swi5 positively regulates CKI [1, 2, 3].
- Cln3: level 1 if not (S_14 = 1); otherwise 0
   inputs: Yhp1 (inhibits)
   Yhp1 inhibits Cln3 [1]